Organism: Arabidopsis thaliana
Source: AraCyc PMN 17

Reaction steps:
1. sucrose + UDP + H+ => UDP-α-D-glucose + β-D-fructofuranose (EC 2.4.1.13)
   enzyme: sucrose synthase, encoded by SUS4 (AT3G43190), SUS5 (AT5G37180), SUS6 (AT1G73370); evidence: PMID 17257168
   enzyme: sucrose synthase, encoded by SUS1 (AT5G20830); evidence: PMID 17257168, 10567234, 14367373, 8220487. Note: Sucrose synthase catalyzes the conversion of sucrose and UDP to UDP-glucose and fructose. Although the cleavage of sucrose by sucrose synthase was shown to be reversible [PMID 14367373], biochemical and physiological studies indicate that sucrose synthase acts only in the breakdown of sucrose in vivo. The SUS1 gene encoding sucrose synthase was isolated from Arabidopsis thaliana. It was shown that during anaerobiosis the increase in SUS1 mRNA levels correlated with an increase in sucrose synthase activity in the roots [PMID 8220487]. At the time of this review the enzyme encoded by SUS1 has not been characterized.
   enzyme: sucrose synthase, encoded by SUS3 (AT4G02280); evidence: PMID 17257168, 20559653. Note: The SUS3 sucrose synthase appears to play an important role in carbohydrate metabolism during seed maturation. Analyses of a sus3 mutant revealed a deficiency in sucrose synthase activity 18 days after flowering [PMID 20559653]. This is consistent with the observation that SUS3 transcript levels increase significantly during the late maturation stages of seed development [PMID 18635527, 18701523, 20559653, 17257168]. sus3 mutant plants have decreased starch levels during certain periods of embryonic development as well as decreased fatty acid concentrations. Many other metabolic perturbations were also observed in sus3 mutants during seed maturation [PMID 20559653].
   enzyme: sucrose synthase, encoded by SUS2 (AT5G49190); located in cytosol, plastid; evidence: PMID 17257168, 20559653, 10567234. Note: The SUS2 sucrose synthase appears to play an important role in carbohydrate metabolism during seed maturation. Although efforts to directly assay for enzyme activity failed due to problems with enzyme solubility [PMID 17257168], analyses of a sus2 mutant revealed a deficiency in sucrose synthase activity 12 and 15 days after flowering [PMID 20559653]. There are some reports that SUS2 transcript levels are increased in leaves specifically by O(2) deficiency [PMID 10567234] whereas other reports indicate that SUS2 is expressed only in seeds [PMID 20559653]. Further exploration of the expression pattern during seed development indicated that SUS2 transcript and protein levels peak about 15 days after flowering, consistent with the loss of sucrose synthase activity in the sus2 mutant during this time period [PMID 18635527, 18701523, 20559653]. sus2 mutant plants have decreased starch levels during certain periods of embryonic development as well as decreased fatty acid concentrations, but they also have elevated total protein levels from 12 to 15 days after flowering. Many other metabolic perturbations were also discerned during this period of seed maturation [PMID 20559653].
2. UDP-α-D-glucose + pyrophosphate <=> α-D-glucopyranose 1-phosphate + UTP + H+ (EC 2.7.7.64, 2.7.7.9)
   enzyme: UTP:glucose-1-phosphate uridylyltransferase, encoded by AT5G52560; evidence: PMID 16757173, 19509290. Note: USP is a UDP-sugar pyrophosphorylase with a broad substrate specificity [PMID 16757173, 17341835]. Therefore it is likely to participate in several related nucleotide sugar salvage pathways. It may also contribute to the de novo biosynthesis of UDP-GlcA via the UDP-α-D-glucuronate biosynthesis (from myo-inositol) pathway [PMID 16757173]. In one study, it was shown to have a preference for α-D-glucuronate 1-phosphate in the forward direction and UDP-α-D-glucuronate in the reverse direction in vitro. The enzyme also had a strict preference for UTP as a nucleotide donor and required Mn2+ or Mg2+ but did not function with Ca2+ [PMID 16757173]. There is some disagreement about whether the enzyme acts on β-L-arabinose 1-phosphate and α-D-xylose 1-phosphate at physiologically relevant levels [PMID 16757173, 17341835]. There was also no direct characterization of the ability of USP to act on α-D-galacturonate 1-phosphate (GalA-1-P), however, if purified recombinant USP is added to a reaction mixture containing the products of GalAK, including GalA-1-P, then UDP-α-D-galacturonate is formed [PMID 19509290]. Expression analysis indicates that USP transcripts are present in Arabidopsis seedlings, rosettes, and inflorescences and UDP-glucuronate pyrophosphorylase activity can also be detected in these organs and tissues although it cannot be conclusively attributed to USP [PMID 16757173].
   enzyme: ADP:glucose-1-phosphate adenylyltransferase, encoded by AT5G18200; evidence: PMID 16519510
   enzyme: glucose-1-phosphate uridylyltransferase, encoded by AT2G35020; evidence: PMID 20557289. Note: UDP-N-acetylglucosamine (UDP-GlcNAc) is an essential precursor for glycoprotein and glycolipid biosynthesis in plants and it can also serve as a regulatory modification on signaling proteins. This enzyme, GlcNAc1pUT2, is capable of synthesizing UDP-N-acetyl-α-D-glucosamine (UDP-GlcNAc) from UTP and N-acetyl-α-D-glucosamine 1-phosphate in vitro [PMID 20557289]. It can also catalyze the reverse reaction using UDP-GlcNAc and the less common 4-epimer, UDP-N-acetyl-D-galactosamine (UDP-GalNAc) [PMID 20557289]. In addition, unlike the related protein GlcNAc1pUT1, this enzyme can also act on α-D-glucopyranose 1-phosphate.
   enzyme: UTP-monosaccharide-1-phosphate uridylyltransferase, encoded by AT3G56040, AT5G17310
3. α-D-glucopyranose 1-phosphate <=> D-glucopyranose 6-phosphate (EC 5.4.2.2)
   enzyme: phosphoglucomutase, encoded by PGM (AT5G51820)
   enzyme: phosphoglucomutase (alpha-D-glucose-1,6-bisphosphate-dependent), encoded by AT5G17530, AT1G23190, AT1G70820, AT1G70730
4. α-D-glucose 6-phosphate <=> β-D-fructofuranose 6-phosphate (EC 5.3.1.9)
   enzyme: glucose-6-phosphate isomerase, encoded by AT5G42740
   enzyme: phosphoglucose isomerase, encoded by PGI1 (AT4G24620); evidence: PMID 10806248. Note: An Arabidopsis mutant (pgi1-1) with a missense mutation of the PGI1 gene has a reduced plastidic phosphoglucose isomerase (PGI) activity representing only 6.5% of that of the wild-type [PMID 10806248]. The mutant is deficient in starch synthesis.
5. β-D-fructofuranose + ATP => H+ + β-D-fructofuranose 6-phosphate + ADP (EC 2.7.1.4)
   enzyme: fructokinase, encoded by AT1G06020, AT1G47845, AT2G31390, AT5G51830, AT4G37840, AT3G59480, AT1G69200, AT3G20040, AT4G28706, AT1G06030, AT4G10260, AT1G66430, AT1G50390, AT3G54090, AT1G50460, AT1G47840
   enzyme: hexokinase, encoded by HXK1 (AT4G29130); evidence: PMID 10402427, 9014361, 16376570. Note: The Arabidopsis thaliana gene HXK1 was selected for its ability to complement the phenotype of the hxk1 hxk2 yeast double mutant, which completely lacks hexokinase (HXK) activity. The gene allowed the recombinant yeast strains to grown on media supplemented with fructose [PMID 9014361]. In spite of their ability to confer fructose utilization to the recombinant yeast, the enzyme encoded by this gene is unlikely to be a fructokinase as it is able to phosphorylate glucose (data not shown [PMID 9014361]). However, a later study showed that the enzyme was indeed able to catalyze the phosphorylation of both glucose and fructose [PMID 10402427], although the enzyme shows a definite preference for the former.
   follows step 1

Genes (36): SUS4, SUS5, SUS1, SUS6, SUS3, SUS2, USP, AT5G18200, GlcNAc1pUT2, UGP3, UGP2, PGM, AT5G17530, PGM3, AT1G70820, PGM2, AT5G42740, PGI1, AT1G06020, AT1G47845, AT2G31390, AT5G51830, HKL3, AT3G59480, FLN2, ATHXK4, AT4G28706, AT1G06030, AT4G10260, AT1G66430, AT1G50390, FLN1, HKL1, HXK1, HXK3, UGP1

This is the pathway sucrose degradation II (sucrose synthase)

Identifier: PWY-3801
Pathway class: Sucrose Degradation
Part of: superpathway of anaerobic sucrose degradation
References: PMID 10525291

Summary:
Supporting evidence for this pathway in Arabidopsis thaliana col: This pathway is on the list of Accept-If-Predicted Pathways (AIPP) generated for the COMET project, which includes pathways that are present widely throughout the plant kingdom. The AIPP list contains pathways that are automatically accepted if they are predicted for any plant species database. However, AIPP pathways are not automatically imported into databases if they are not predicted by the Pathologic program. Summary from MetaCyc: In plants, sucrose is cleaved by either EC 3.2.1.26 (invertase) or EC 2.4.1.13. Invertase activity is found in the cytoplasm, vacuole, and apoplast (see sucrose degradation III (sucrose invertase)), whereas sucrose cleavage by sucrose synthase is only found in the cytoplasm. Sucrose synthase is a homotetrameric enzyme that catalyzes the reversible UDP-dependent cleavage of sucrose into UDP-glucose and fructose. Hexoses derived from sucrose degradation are used in a variety of important metabolic pathways including glycolysis, starch biosynthesis and the synthesis of cellulose and callose [PMID 10525291].
